treosulfan
Homo sapiens, Comparative Toxicogenomics Database, MeSH C018404

Effects on cell and tissue processes:
- treosulfan promotes the reaction [teriflunomide results in decreased cell population proliferation], in Plasma Cells, Cell Line, Tumor (PMID 19174558)
